Organism: Homo sapiens
Source: Guide2Pharma, mainclass

Members (255):
1. ACKR3, ACKR4, ACVR1, ACVR1B, ACVR1C, ACVR2A, ACVR2B, ACVRL1, ADCYAP1R1, AGTR1, AGTR2, ALOX5, AMHR2, APLNR, AVPR1A, AVPR1B, AVPR2, AXL, BDKRB1, BDKRB2, BMPR1A, BMPR1B, BMPR2, C3AR1, C5AR1, C5AR2, CALCR, CALCRL, CCKAR, CCKBR, CCR1, CCR10, CCR2, CCR3, CCR4, CCR5, CCR6, CCR7, CCR8, CCR9, CCRL2, CD27, CD36, CD40, CD47, CELA2A, CMKLR1, CMKLR2, CNTFR, CRHR1
2. CRHR2, CRLF2, CSF1R, CSF2RA, CSF2RB, CSF3R, CX3CR1, CXCR1, CXCR2, CXCR3, CXCR4, CXCR5, CXCR6, EDA2R, EDAR, EDNRA, EDNRB, EGFR, EPOR, ERBB3, ERBB4, FAS, FGFR4, FLT1, FLT3, FLT4, FPR2, FPR3, FSHR, FZD6, GALR1, GALR2, GALR3, GCGR, GFRAL, GHR, GHRHR, GHSR, GIPR, GLP1R, GLP2R, GNRHR, GPR37, GPR37L1, GPR75, GRPR, GUCY2C, GUCY2D, GUCY2F, HCRTR1
3. HCRTR2, HRH4, HSPA5, IFNAR1, IFNAR2, IFNGR1, IFNGR2, IFNLR1, IGF1R, IL10RA, IL10RB, IL11RA, IL12RB1, IL12RB2, IL13RA1, IL15RA, IL17RA, IL17RB, IL17RC, IL17RE, IL18R1, IL18RAP, IL1R1, IL1RAP, IL1RL1, IL1RL2, IL20RA, IL20RB, IL21R, IL22RA1, IL23R, IL27RA, IL2RA, IL2RB, IL2RG, IL31RA, IL3RA, IL4R, IL5RA, IL6R, IL6ST, IL7R, IL9R, INSR, ITGA5, ITGA9, ITGAV, ITGB1, ITGB3, KDR
4. KISS1R, KIT, LGR4, LGR5, LGR6, LHCGR, LIFR, LTBR, MC1R, MC3R, MC4R, MC5R, MCHR1, MCHR2, MERTK, MET, MLNR, MPL, MRGPRX1, MRGPRX2, MST1R, MYLK, MYLK2, NGFR, NMBR, NMUR1, NMUR2, NOTCH1, NPBWR1, NPBWR2, NPFFR1, NPFFR2, NPR1, NPR2, NPR3, NPSR1, NPY1R, NPY2R, NPY4R, NPY5R, NTRK3, NTSR1, NTSR2, OPRD1, OPRK1, OPRM1, OSMR, OXTR, PDCD1, PDE1A
5. PDE1B, PDE1C, PLD2, PNPLA2, PRLHR, PRLR, PROKR1, PROKR2, PTH1R, PTH2R, QRFPR, RAMP1, RAMP2, RAMP3, RXFP1, RXFP2, RXFP3, RXFP4, SCTR, SELP, SIRPA, SSTR1, SSTR2, SSTR3, SSTR4, SSTR5, TACR1, TACR2, TACR3, TEK, TGFBR1, TGFBR2, TGFBR3, TNFRSF10A, TNFRSF10B, TNFRSF11A, TNFRSF12A, TNFRSF13B, TNFRSF13C, TNFRSF14, TNFRSF17, TNFRSF18, TNFRSF19, TNFRSF1A, TNFRSF1B, TNFRSF25, TNFRSF4, TNFRSF8, TNFRSF9, TSHR
6. TYRO3, UTS2R, VIPR1, VIPR2, XCR1

Category: receptor